Ortholog: transcription factor MBP1
KEGG ortholog K06647
Symbol: MBP1

## Pathways
* Cell cycle - yeast (map04111)

## Genes in model organisms
* Saccharomyces cerevisiae (budding yeast): MBP1
